Pathway figure: Interaction between microRNAs and the Wnt/Beta-Catenin Signaling Pathway in Osteoarthritis
Paper: The Interaction between microRNAs and the Wnt/β-Catenin Signaling Pathway in Osteoarthritis. Xiaobin Shang, et al. Int J Mol Sci. 2021 Sep;22(18):9887. PMC8470786, F2
Possible Homo sapiens genes, matched automatically to the figure's text: NLK, SOX9, CTNNB1, AN, FOXC1, GSK3B, APC

Caption: Regulatory functions of miRNAs on canonical Wnt signaling pathways in OA. miRNAs influence various steps of the Wnt pathway by targeting Wnt ligands (i.e., DKK1), receptors (i.e., Wnt), β-catenin, or Wnt transcription factors (i.e., TCF/LEF).
